# Cefazolin Action Pathway (SMP0175251, PW176942)

Organism: Escherichia coli
Category: Metabolite Pathway / Drug Action

## Summary
Cefazolin is a broad-spectrum cephalosporin antibiotic mainly used for the treatment of skin bacterial infections and other moderate to severe bacterial infections in the lung, bone, joint, stomach, blood, heart valve, and urinary tract. Cefazolin has broad-spectrum antibiotic action. It works by binding to and inhibiting bacterial penicillin-binding proteins (PBPs). Upon binding to PBPs, ertapenem inhibits bacterial cell wall synthesis by interfering with the lengthening and strengthening of the peptidoglycan portion of the cell wall, thereby inhibiting cell wall synthesis.

## Proteins
Penicillin-binding protein 1A (mrcA, P02918)

## Compounds and other labels in the diagram
Cefazolin; D-Alanine; D-Aspartic acid; Penicillin; Peptide

## References
PMID 29126136, PMID 32119447, PMID 3882429, PMID 9278503, PMID 16738553